Delta(7)-sterol 5(6)-desaturase
Rhea reaction RHEA:46560

Enzyme classification: EC 1.14.19.20, Delta(7)-sterol 5(6)-desaturase
Equation: episterol + 2 Fe(II)-[cytochrome b5] + O2 + 2 H(+) = 5-dehydroepisterol + 2 Fe(III)-[cytochrome b5] + 2 H2O
Left side:
- episterol: CHEBI:23929; formula C28H46O, charge 0; SMILES C=C(CC[C@@H](C)[C@H]1CC[C@H]2C3=CC[C@H]4C[C@@H](O)CC[C@]4(C)[C@H]3CC[C@]12C)C(C)C
- O2 [dioxygen]: CHEBI:15379; formula O2, charge 0; SMILES O=O
- 2 x Fe(II)-[cytochrome b5]: GENERIC:10438; reactive part Fe(2+) (CHEBI:29033)
- 2 x H(+) [hydron]: CHEBI:15378; formula H, charge 1; SMILES [H+]
Right side:
- 5-dehydroepisterol [ergosta-5,7,24(28)-trien-3β-ol]: CHEBI:52972; formula C28H44O, charge 0; SMILES C=C(CC[C@@H](C)[C@H]1CC[C@H]2C3=CC=C4C[C@@H](O)CC[C@]4(C)[C@H]3CC[C@]12C)C(C)C
- 2 x Fe(III)-[cytochrome b5]: GENERIC:10439; reactive part Fe(3+) (CHEBI:29034)
- 2 x H2O [water]: CHEBI:15377; formula H2O, charge 0; SMILES O
Reaction SMILES (left to right): [H][C@@]12C/C=C3\[C@]([H])(CC[C@@]4(C)[C@@]3([H])CC[C@]4([H])[C@H](C)CCC(=C)C(C)C)[C@@]1(C)CC[C@H](O)C2.[Fe+2].[Fe+2].O=O.[H+].[H+]>>[H][C@@]12CC[C@]([H])([C@H](C)CCC(=C)C(C)C)[C@@]1(C)CC[C@@]1([H])/C2=C\C=C2\C[C@@H](O)CC[C@@]21C.[Fe+3].[Fe+3].[H]O[H].[H]O[H]
Status: approved, chemically balanced.
Gene Ontology function: GO:0050046 delta7-sterol 5(6)-desaturase activity
Cross-references: MetaCyc RXN3O-218; KEGG R07491
Specific form of: a Delta(7)-sterol + 2 Fe(II)-[cytochrome b5] + O2 + 2 H(+) = a Delta(5),Delta(7)-sterol + 2 Fe(III)-[cytochrome b5] + 2 H2O (RHEA:54320)

Enzymes curated in Swiss-Prot (5 proteins, 3 organisms):
- Saccharomyces cerevisiae (strain ATCC 204508 / S288c) (Baker's yeast): ERG3, Delta(7)-sterol 5(6)-desaturase ERG3 (P32353; physiological direction left-to-right; experimental; PMID:1864507)
- Gibberella zeae (strain ATCC MYA-4620 / CBS 123657 / FGSC 9075 / NRRL 31084 / PH-1) (Wheat head blight fungus) (Fusarium graminearum): ERG3B, Delta(7)-sterol 5(6)-desaturase ERG3B (A0A0E0SNE8; physiological direction left-to-right; curator inference; PMID:23442154); ERG3A, Delta(7)-sterol 5(6)-desaturase ERG3A (I1RFM2; physiological direction left-to-right; curator inference; PMID:23442154)
- Schizosaccharomyces pombe (strain 972 / ATCC 24843) (Fission yeast): erg32, Delta(7)-sterol 5(6)-desaturase erg32 (O13666; physiological direction left-to-right; by similarity); erg31, Delta(7)-sterol 5(6)-desaturase erg31 (O94457; physiological direction left-to-right; curator inference; PMID:18310029)

Literature: PMID:16246076, PMID:4019441, PMID:1864507, PMID:14189869, PMID:8561508, PMID:10651635, PMID:9056262
